Pathway: heme A biosynthesis
Organism: Methylobacterium nodulans (strain LMG 21967 / CNCM I-2342 / ORS 2060)

Class: Porphyrin-containing compound metabolism

Sub-pathway: heme A from heme O
Step 1 of 1: Heme A synthase, gene ctaA (Mnod_5863), UniProt B8ISP2, EC 1.17.99.9
  Fe(II)-heme o + 2 A + H2O => Fe(II)-heme a + 2 AH2 [RHEA:63388]
  Cofactors: heme b
  Location: Cell membrane; Multi-pass membrane protein
  Function: Catalyzes the conversion of heme O to heme A by two successive hydroxylations of the methyl group at C8. The first hydroxylation forms heme I, the second hydroxylation results in an unstable dihydroxymethyl group, which spontaneously dehydrates, resulting in the formyl group of heme A.
  Evidence for the pathway: by sequence model
